4-hydroxyphenylacetate degradation in Salmonella enteritidis PT4 (strain P125109)

Class: Aromatic compound metabolism

Sub-pathway: pyruvate and succinate semialdehyde from 4-hydroxyphenylacetate
Step 7 of 7: 4-hydroxy-2-oxo-heptane-1,7-dioate aldolase, gene hpcH (SEN0970), UniProt B5R043, EC 4.1.2.52
  4-hydroxy-2-oxoheptanedioate = succinate semialdehyde + pyruvate [RHEA:25788]
  Cofactors: a divalent metal cation
  Evidence for the pathway: by sequence model
